Curated model of A. baumannii ATCC 19606 (BioModels MODEL2406250008): Propanoate metabolism; rn01100 Metabolic pathways
Organism: Acinetobacter baumannii ATCC 19606 = CIP 70.34 = JCM 6841
2 reactions and 3 genes.

1. ATP:propanoate adenylyltransferase, EC 6.2.1.1, 6.2.1.17
   ATP + Propanoate => Diphosphate + Propionyladenylate  (cytoplasm)
   Genes: PROKKA_02495 or PROKKA_01207 or PROKKA_00999

2. Propionyladenylate:CoA propionyltransferase, EC 6.2.1.1, 6.2.1.17
   Propionyladenylate + CoA <=> AMP + Propanoyl-CoA  (cytoplasm)
   Genes: PROKKA_02495 or PROKKA_01207 or PROKKA_00999

Genes: PROKKA_02495, PROKKA_01207, PROKKA_00999